4-Aminobenzoic Acid
Telescopium telescopium, Comparative Toxicogenomics Database, MeSH D010129

Effects on cell and tissue processes:
- [Calcium results in decreased xenobiotic metabolic process] which results in increased acetylation of 4-Aminobenzoic Acid, in Bodily Secretions (PMID 26034680)
- [Copper results in decreased xenobiotic metabolic process] which results in increased acetylation of 4-Aminobenzoic Acid, in Bodily Secretions (PMID 26034680)
- [decamethonium results in decreased xenobiotic metabolic process] which results in increased acetylation of 4-Aminobenzoic Acid, in Bodily Secretions (PMID 26034680)
- [Edetic Acid results in decreased xenobiotic metabolic process] which results in increased acetylation of 4-Aminobenzoic Acid, in Bodily Secretions (PMID 26034680)
- [Hexamethonium results in decreased xenobiotic metabolic process] which results in increased acetylation of 4-Aminobenzoic Acid, in Bodily Secretions (PMID 26034680)
- [Magnesium results in decreased xenobiotic metabolic process] which results in increased acetylation of 4-Aminobenzoic Acid, in Bodily Secretions (PMID 26034680)
- [Manganese results in decreased xenobiotic metabolic process] which results in increased acetylation of 4-Aminobenzoic Acid, in Bodily Secretions (PMID 26034680)
- [Phenylmethylsulfonyl Fluoride results in decreased xenobiotic metabolic process] which results in increased acetylation of 4-Aminobenzoic Acid, in Bodily Secretions (PMID 26034680)
- [Zinc results in decreased xenobiotic metabolic process] which results in increased acetylation of 4-Aminobenzoic Acid, in Bodily Secretions (PMID 26034680)
